Candidate Homo sapiens genes, from OCR of the figure and alias matching: HGF, GRB2, SRC, GAB1, STAT3, MTOR, BAD, MDM2

Caption: MET signaling pathway. After MET activation, PI3K can bind either to MET directly or indirectly with GAB1 and signals through the AKT/protein kinase B axis. AKT can inactivate the pro-apoptotic protein BCL-2 antagonist of cell death (BAD) and activate the E3 ubiquitin-protein ligase MDM2, which results in apoptosis suppression and cell survival promotion. Moreover, AKT can also activate mammalian target of rapamycin (mTOR), which stimulates protein synthesis and cell growth. MET activation also signals through the RAS-MAPK pathway. The nucleotide exchanger protein Son of Sevenless (SOS) activates RAS by binding with SHC and GRB2 (GRB2-SOS complex). This leads to activation of the v-raf murine sarcoma viral oncogene homolog B1 (RAF) kinases, which subsequently stimulates the MAPK effector kinase (MEK) and results in MAPK activation. MAPK phosphorylates ERK, which is the final effector of the cascade. The RAS-MAPK pathway is responsible for cell proliferation, cell motility and cell cycle progression. A third major downstream axis of MET signaling is the Signal transducer and activator of transcription 3 (STAT3) pathway. STAT3 can bind to MET directly resulting in STAT3 phosphorylation, which regulates cell transformation, tubulogenesis and invasion. Finally, the fourth major cascade of MET activation is through the IκBα-NF-κB complex. NF-κB is bound to IκBα forming an inactive form. The phosphorylation of either PI3K-AKT or SRC activates IκB kinase (IKK) and results in degradation of IκBs. NF-κB is then released and translocated to the nucleus to stimulate gene transcription.
Paper: Understanding and Targeting MET Signaling in Solid Tumors - Are We There Yet?. Witthawat Ariyawutyakorn, et al. J Cancer. 2016;7(6):633-649. PMC4829549, F2
Pathway figure: MET signaling pathway
